Hnrnph2: innate immunity interactions
Curated in InnateDB. Organism: Mus musculus.

- Complex of 5 interactors (physical association). pull down, epithelial cell, teratocarcinoma cell line, PMID 15086518